Caption: Proposed model. Pyruvate as a metabolic state reprogramming metabolite was used to potentiate gentamicin killing to multidrug-resistant E. tarda, which was involved in ROS dependence. This metabolic reprogramming leads to the finding on pyruvate–cysteine–glutathione system/glycine–ROS metabolic pathway. Specifically, the conversion of pyruvate to cysteine facilitates the synthesis of glutathione (GSH). The elevated GSH is subsequently metabolized into glycine to inhibit the activity of GR, thereby diminishing the availability of GSH. The decreased GSH reduces the GSSG/GSH ratio and thus compromises the capacity to scavenge intracellular ROS. The resulting ROS accumulation effectively potentiates the bactericidal effects of gentamicin. Furthermore, the metabolic pathway was physically demonstrated and determined as an antibiotic resistance mechanism in laboratory-evolved and other clinically isolated multidrug- and carbapenem-resistant pathogens
Paper: Pyruvate Abundance Confounds Aminoglycoside Killing of Multidrug-Resistant Bacteria via Glutathione Metabolism. Jiao Xiang, et al. Research (Wash D C). 2024 Dec 18;7(NA). PMC11654824, F9
Pathway figure: Proposed model
